Regulon: SiaR regulon
Species: Vibrio fischeri ES114
Database: RegPrecise 3
Biological process: Sialic acid utilization
Effector: Glucosamine-6-phosphate
Regulator family: RpiR
Regulator locus tag: VF_0664
Regulog: SiaR - Vibrionales
Regulator type: Transcription factor
Regulation mode: repressor
Size: 8 genes in 5 operons
Method: comparative genomics reconstruction; positions are relative to the first gene's start codon

Regulated operons:
- nagA2. Site: TTCGGAGTGTAACTCCAAT at -51 (score 4.9). Genes: nagA2 (VF_0665): N-acetylglucosamine-6-phosphate deacetylase (EC 3.5.1.25).
- nanE-nanK-nanT-yhcH. Sites: ATTGGAGTTACACTCCGAA at -195 (score 4.9); ATTGAAGTATTACTCCGTT at -43 (score 5.1). Genes: nanE (VF_0666): N-acetylmannosamine-6-phosphate 2-epimerase (EC 5.1.3.9); nanK (VF_0667): N-acetylmannosamine kinase (EC 2.7.1.60); nanT (VF_0668): Sialic acid transporter (permease) NanT; yhcH (VF_0669): Uncharacterized protein yhcH.
- siaR. Site: TATGGAGTTACACTTCACA at -80 (score 5.3). Genes: siaR (VF_0664): Sialic acid utilization regulator, RpiR family.
- nanA. Sites: AATGAAACTTTACTCCATA at -91 (score 5); AATGAAGAATAACTTCATT at -42 (score 5.4). Genes: nanA (VF_0663): N-acetylneuraminate lyase (EC 4.1.3.3).
- ptsG2. Sites: CTTGAAGTTAAACTCCGTA at -116 (score 4.9); TTTGGAGTATAACTTCATA at -88 (score 5.6). Genes: ptsG2 (VF_A0786): PTS system, glucose-specific IIB component (EC 2.7.1.69) / PTS system, glucose-specific IIC component (EC 2.7.1.69).
